Relations of Homo sapiens AGMAT in Comparative Toxicogenomics Database, through Pathway Commons

AGMAT is affected by N(alpha)-methyl-L-tryptophan [PMID 31054353]; aflatoxin B1 [PMID 20106945, 27153756]; all-trans-retinoic acid [PMID 23724009]; benzo[a]pyrene [PMID 21839799, 32234424]; bisphenol A [PMID 30903817, 33376534]; copper(II) sulfate [PMID 19549813]; cyclosporin A [PMID 20106945, 25562108]; dioxygen [PMID 26516004]; entinostat [PMID 26272509]; fenfluramine [PMID 22140631]; methylmercury chloride [PMID 28001369]; nickel sulfate [PMID 22714537]; paracetamol [PMID 25704631, 29067470]; perfluorooctanoic acid [PMID 26879310]; quercetin [PMID 21632981]; silicon dioxide [PMID 23806026]; sodium arsenite [PMID 29301061, 29361514]; urethane [PMID 28818685]; valproic acid [PMID 25979313, 29501571].